Text mining of the figure suggests these Homo sapiens genes: CTNNB1, CDK6, CDK4

Caption: Working model. CREPT is highly expressed in tumors and functions to promote tumorigenesis. miR-383 targets the 3′UTR of CREPT mRNA to un-stabilize it thereafter to inhibit the activity of CREPT. As CREPT interacts with both β-catenin and TCF4 to enhance the association of β-catenin with TCF4, in response to Wnt signaling for the expression of targeted mRNA, cylinD1, CDK4, and CDK6, miR383 also inhibit these gene expression. We proposed that miR-383 could act as a tumor suppressive microRNA, in part by negatively regulating CREPT expression and subsequently Wnt/β-catenin signaling pathway
Paper: MicroRNA-383 acts as a tumor suppressor in colorectal cancer by modulating CREPT/RPRD1B expression. Jian Li, et al. Mol Carcinog. 2018 Oct;57(10):1408-1420. PMC6324535, F7
Pathway figure: Working model
